Organism: Arabidopsis thaliana

Receptors in cell-cell communication lists:
1. AT2G23950: listed by PlantPhoneDB; from literature
2. AT2G25790: listed by PlantPhoneDB; from STRING; from literature
3. AT5G56040: listed by PlantPhoneDB; from STRING; from literature
4. BAM3 (Leucine-rich repeat receptor-like serine/threonine-protein kinase BAM3): listed by PlantPhoneDB; from STRING; from literature
5. BRX (Protein BREVIS RADIX): listed by PlantPhoneDB; from STRING
6. CLV2 (Receptor-like protein CLAVATA2): listed by PlantPhoneDB; from literature
7. CRN (Inactive leucine-rich repeat receptor-like protein kinase CORYNE): listed by PlantPhoneDB; from literature
8. CVL1: listed by PlantPhoneDB; from STRING
9. MAKR5 (Membrane-associated kinase regulator 5): listed by PlantPhoneDB; from STRING
10. OPS (Protein OCTOPUS): listed by PlantPhoneDB; from STRING

Ligand: CLE45
Protein name: CLAVATA3/ESR (CLE)-related protein 45